One subsystem of Yilmaz2016 - Genome scale metabolic model - Caenorhabditis elegans (iCEL1273) (BioModels MODEL1604210000), a genome-scale metabolic model of Caenorhabditis elegans: 8 reactions and 14 genes.

1. L-Phenylalanine,tetrahydrobiopterin:oxygen oxidoreductase (4-hydroxylating)
   O2 + L-Phenylalanine + Tetrahydrobiopterin -> 6,7-Dihydrobiopterin + H2O + L-Tyrosine  (cytosol)
   Genes: pah-1

2. L-Phenylalanine,tetrahydrobiopterin:oxygen oxidoreductase (4-hydroxylating) (First step)
   O2 + L-Phenylalanine + Tetrahydrobiopterin -> Tetrahydrobiopterin-4a-carbinolamine + L-Tyrosine  (cytosol)
   Genes: pah-1

3. 4a-hydroxytetrahydrobiopterin hydro-lyase
   Tetrahydrobiopterin-4a-carbinolamine -> 6,7-Dihydrobiopterin + H2O  (cytosol)
   Genes: pcbd-1

4. L-phenylalanine carboxy-lyase (phenylethylamine-forming)
   H+ + L-Phenylalanine -> CO2 + Phenethylamine  (cytosol)
   Genes: bas-1 or basl-1 or hdl-1 or tdc-1

5. L-Phenylalanine:2-oxoglutarate aminotransferase
   2-Oxoglutarate + L-Phenylalanine <-> L-Glutamate + Phenylpyruvate  (cytosol)
   Genes: (got-1.1 or got-1.2 or got-1.3) or tatn-1

6. Phenylpyruvate:oxygen oxidoreductase (hydroxylating,decarboxylating)
   O2 + Phenylpyruvate -> 2-Hydroxyphenylacetate + CO2  (cytosol)
   Genes: C31H2.4 or hpd-1

7. Phenylpyruvate keto-enol-isomerase
   Phenylpyruvate <-> enol-Phenylpyruvate  (cytosol)
   Genes: mif-1

8. L-phenylalanine:oxygen oxidoreductase (decarboxylating)
   L-Phenylalanine + O2 <-> 2-Phenylacetamide + CO2 + H2O  (cytosol)
   Genes: prdx-6

Subsystem: Phenylalanine metabolism